Upk1a (MGI:MGI:98911)
Organism: Mus musculus
Type: Gene Ontology causal activity model

Other statements:
- Upk1a (located in apical plasma membrane) [direct assay: PMID 8175808]